PARP2 (Homo sapiens): relations recorded in HumanCyc
The pairs below are inferred automatically from reactions and complexes. Any citations are for those, not for the pair itself.

PARP2 catalyses a step that precedes the step catalysed by NAMPT [PMID 16783377]; NNMT.
PARP2 controls production of nicotinamide.